# UDP-N-acetylmuramoyl-L-alanyl-D-glutamyl-6-carboxy-L-lysyl-D-alanyl-D-alanine carboxypeptidase
KEGG reaction R08850

Equation
UDP-N-acetylmuramoyl-L-alanyl-D-glutamyl-6-carboxy-L-lysyl-D-alanyl-D-alanine + H2O <=> UDP-N-acetylmuramoyl-L-alanyl-D-gamma-glutamyl-meso-2,6-diaminopimeloyl-D-alanine + D-Alanine

Compounds
- H2O (C00001, H2O)
- D-Alanine (C00133, C3H7NO2)
- UDP-N-acetylmuramoyl-L-alanyl-D-gamma-glutamyl-meso-2,6-diaminopimeloyl-D-alanine (C04804, C38H60N8O27P2)
- UDP-N-acetylmuramoyl-L-alanyl-D-glutamyl-6-carboxy-L-lysyl-D-alanyl-D-alanine (C04882, C41H65N9O28P2)

Substrate-product pairs
- D-Alanine / UDP-N-acetylmuramoyl-L-alanyl-D-glutamyl-6-carboxy-L-lysyl-D-alanyl-D-alanine (RC00064)
- UDP-N-acetylmuramoyl-L-alanyl-D-gamma-glutamyl-meso-2,6-diaminopimeloyl-D-alanine / UDP-N-acetylmuramoyl-L-alanyl-D-glutamyl-6-carboxy-L-lysyl-D-alanyl-D-alanine (RC00141)

Enzymes
- 3.4.12.7 Transferred to (EC 3.4.17.8)
